Pathway figure: Altered mitochondrial quality control in renal tubule cells under high glucose conditions
Paper: Mitochondrial quality control and its emerging role in the pathogenesis of diabetic kidney disease. Jihyun Baek, et al. Kidney Res Clin Pract. 2023 Sep;42(5). PMC10565453, F3
Text mining of the figure suggests these Homo sapiens genes: NRF1, TFAM, PACS2, TXNIP, NEAT1, SIRT3, PINK1, PHB2, MIOX, PGAM5, CXCR4, STAT3, FIS1, MFN1, OPA1, MTOR

Caption: Under high glucose conditions, the activity of AMPK, the major energy-sensing enzyme, is reduced and phosphorylation of PGC1α, the master regulator of mitochondrial gene expression, is suppressed, resulting in impaired mitochondrial biogenesis and low mitochondrial mass. A decrease in SIRT3 activity after CD38 upregulation is associated with impaired antioxidant capacity and excessive ROS production in mitochondria. Reduced HIF1 expression is also associated with mitochondrial ROS overproduction under high glucose conditions. Overexpression of MIOX can enhance the effects of high glucose by inhibiting the PINK1/parkin pathway. TXNIP can inhibit autophagy/mitophagy flux via mTOR signaling in renal tubular cells under high glucose conditions. The lncRNA NEAT1 inhibits mitophagy via the miR150-5p-Drp1 axis. Upregulation of TIPE1 in tubular epithelial cells disrupts PHB2-mediated mitophagy. PACS2 downregulation interferes with MAM integrity and suppresses mitophagy progression. Upregulation of PGAM5 can promote Drp1-dependent mitochondrial fission. Activation of SDF-1α/CXCR4/STAT3 signaling by hyperglycemic conditions increases mitochondrial fission through OPA1 inhibition. p66Shc mediates hyperglycemia-induced mitochondrial fragmentation and apoptosis signaling.AMPK, AMP-activated protein kinase; ATP, adenosine triphosphate; CD38, cluster of differentiation 38; CXCR4, CXC chemokine receptor 4; Drp1, dynamin-related protein 1; ETC, electron transport chain; ERR, estrogen-related receptor; Glu, glucose; HIF1, hypoxia-inducible factor 1; lncRNA NEAT1, long noncoding RNA nuclear paraspeckle assembly transcript 1; MAM, mitochondrial-associated endoplasmic reticulum membrane; MFN1, mitofusin protein 1; MIOX, myo-inositol oxygenase; miR150, microRNA 150; mTOR, mammalian target of rapamycin; NRF1, nuclear respiratory factor 1; NRF2, nuclear factor erythroid 2-related factor 2; OPA1, optic atrophy 1; P, phosphorylation; PACS2, phosphofurin acidic cluster sorting protein 2; Parkin, E3 ubiquitin-protein ligase parkin; PGAM5, phosphoglycerate mutase family member 5; PGC1α, peroxisome proliferator-activated receptor γ coactivator 1α; PHB2, prohibitin 2; PINK1, phosphatase and tensin homolog-induced putative kinase 1; ROS, reactive oxygen species; SDF-1α, stromal cell-derived factor-1α; SGLT2, sodium glucose cotransporter 2; SIRT3, sirtuin 3; STAT3, signal transducer and activator of transcription 3; TFAM, mitochondrial transcription factor A; TIPE, tumor necrosis factor alpha-induced protein 8-like 1; TXNIP, thioredoxin interacting protein
